C5a-C6a:N1b+*-*+O6a:C1d+O5a-C1d+O6a
KEGG reaction class RC03233 (atom-type changes at the reaction centre, the different atoms and the matched atoms)

## Substrate-product pairs
- Citrate / beta-Citryl-L-glutamate

## Reactions
- ATP + Citrate + L-Glutamate <=> ADP + Orthophosphate + beta-Citryl-L-glutamate (R10677)

## Pathways
- Alanine, aspartate and glutamate metabolism (rn00250)
- Metabolic pathways (rn01100)

## Orthologs
- beta-citrylglutamate/N-acetylaspartylglutamate synthase [EC:6.3.1.17 6.3.2.41] (K18310)
